NPRL3 (Homo sapiens): relations recorded in Comparative Toxicogenomics Database
This database curates links between chemicals and genes. Its gene-to-gene pairs are inferred by rule, often only because both genes are linked to the same chemical, so the cited papers may not show a direct effect.

NPRL3 has its expression controlled by NOG [PMID 27188386].
NPRL3 is affected by Arsenic [PMID 25304211]; acrolein [PMID 32699268]; alpha-pinene [PMID 32699268]; benzo[a]pyrene [PMID 27901495]; cadmium atom [PMID 24376830]; carbamazepine [PMID 25979313]; cobalt dichloride [PMID 19320972]; copper(II) sulfate [PMID 19549813]; dicrotophos [PMID 28302478]; dorsomorphin [PMID 27188386]; doxorubicin [PMID 29803840]; menadione [PMID 20044591]; mercury dibromide [PMID 26272509, 27188386]; nickel atom [PMID 25583101]; ozone [PMID 32699268]; phenylmercury acetate [PMID 26272509, 27188386]; silicon dioxide [PMID 25351596]; sunitinib [PMID 31533062]; temozolomide [PMID 31758290]; thimerosal [PMID 27188386]; valproic acid [PMID 25064622, 25979313, 28001369]; volatile organic compound [PMID 32699268]; vorinostat [PMID 27188386].